# CSNK1A1L
Organism: Homo sapiens
Modification: phosphorylation
Protein name: Casein kinase I isoform alpha-like

Substrates and sites (the sources may list a subunit or partner of the modifying enzyme):
- APC: Ser1279 [KEA; PMID 11487578]; Ser1392 [KEA; PMID 11487578]
- BID: Thr59 [KEA; PMID 11583622]; Ser64 [KEA; PMID 11583622]; Thr105 [KEA; PMID 11583622]; Ser110 [KEA; PMID 11583622]
- CDK5: Ser159 [KEA; PMID 10500146]
- CSNK1E: Ser323 [KEA; PMID 10542239]; Thr325 [KEA; PMID 10542239]; Thr334 [KEA; PMID 10542239]; Thr337 [KEA; PMID 10542239]; Ser368 [KEA; PMID 10542239]; Ser405 [KEA; PMID 10542239]; Thr407 [KEA; PMID 10542239]; Ser408 [KEA; PMID 10542239]
- CTNNB1: Ser45 [KEA, SIGNOR; PMID 11818547, 11955436, 12000790, 12114015]
- NFAT5: Ser158 [PhosphoSite, SIGNOR; PMID 18411282]; Ser176 [PhosphoSite]
- NFATC3: Thr204 [KEA; PMID 9630228]; Ser207 [KEA; PMID 9630228]; Thr210 [KEA; PMID 9630228]; Ser211 [KEA; PMID 9630228]; Ser215 [KEA; PMID 9630228]
- PSEN2: Ser7 [KEA; PMID 8972483]; Ser9 [KEA; PMID 8972483]; Ser19 [KEA; PMID 8972483]
- SLC18A2: Ser511 [KEA; PMID 9045708]; Ser513 [KEA; PMID 9045708]
- TP53: Thr18 [KEA, RLIMS-P; PMID 10606744, 10673501, 10747897, 10951572, 11551930, 11709713, 11883897, 10734067, 18246126]
- YWHAQ: Ser232 [KEA; PMID 16045749, 17081983, 9360956, 98030561]